Pathway figure: Evolution of the biosynthesis pathway of threonylcarbamoyl adenosine (t6A) from LUCA to the three domains of life
Paper: The universal tree of life: an update. Patrick Forterre. Front Microbiol. 2015;6:717. PMC4508532, F2

Caption: Evolution of the biosynthesis pathway of threonylcarbamoyl adenosine (t6A) from LUCA to the three domains of life. Homologous proteins have the same shapes and colors, except for YgjE and YeaZ, which are homologous but not orthologous. In this scenario, this universal tRNA modification was performed in LUCA by two universal proteins (the ancestors of Kae1/YgjD and of Sua5/YrdC, respectively), as in mitochondria (; ). Additional proteins are now essential for t6A synthesis in modern organisms (; ,). The bacterial proteins (YjeE, YeaZ) are non-homologous to the archaeal/eukaryal ones (Bud32, Pcc1, Cgi121). The most parsimonious scenario supports the rooting between Bacteria and Archaea/Eukarya, because other roots would require the presence of the Bud32, Pcc1, and Cgi121 proteins in LUCA, and their replacement by the YeaZ, YjeE proteins in Bacteria, an unlikely evolutionary pathway (see text).
